Data on one enzyme class from the literature (BRENDA)
Reaction: S-adenosyl-L-methionine + 12-ethyl-8-propyl-3-vinylbacteriochlorophyllide d = S-adenosyl-L-homocysteine + 12-ethyl-8-isobutyl-3-vinylbacteriochlorophyllide d

Natural substrates and products:
- S-adenosyl-L-methionine + 12-ethyl-8-propyl-3-vinylbacteriochlorophyllide c -> S-adenosyl-L-homocysteine + 12-ethyl-8-isobutyl-3-vinylbacteriochlorophyllide c; Chlorobaculum tepidum, Chlorobaculum tepidum WT2321 [Gomez Maqueo Chew 2007]
- S-adenosyl-L-methionine + 12-ethyl-8-propyl-3-vinylbacteriochlorophyllide d -> S-adenosyl-L-homocysteine + 12-ethyl-8-isobutyl-3-vinylbacteriochlorophyllide d; Chlorobaculum tepidum [Ganapathy 2012]
- S-adenosyl-L-methionine + 8,12-diethyl-3-vinylbacteriochlorophyllide c -> S-adenosyl-L-homocysteine + 12-ethyl-8-propyl-3-vinylbacteriochlorophyllide c; Chlorobaculum tepidum, Chlorobaculum tepidum WT2321 [Gomez Maqueo Chew 2007]
- S-adenosyl-L-methionine + 8,12-diethyl-3-vinylbacteriochlorophyllide d -> S-adenosyl-L-homocysteine + 12-ethyl-8-propyl-3-vinylbacteriochlorophyllide d; Chlorobaculum tepidum [Ganapathy 2012]

Cofactors:
- [4Fe-4S]-center; Chlorobaculum tepidum [Gomez Maqueo Chew 2007]

Enzyme: EC 2.1.1.332: bacteriochlorophyllide d C-82-methyltransferase.
Class: Transferases > Transferring one-carbon groups > Methyltransferases
Synonyms: bacteriochlorophyllide c C-82-methyltransferase, bchQ
MetaCyc pathways: bacteriochlorophyll c biosynthesis; bacteriochlorophyll d biosynthesis; bacteriochlorophyll e biosynthesis
Protein:
- Chlorobaculum tepidum, Chlorobaculum tepidum WT2321 [Ganapathy 2012, Gomez Maqueo Chew 2007]
Names used:
- bacteriochlorophyllide c C-82-methyltransferase; Chlorobaculum tepidum [Gomez Maqueo Chew 2007]
- bchQ; Chlorobaculum tepidum [Ganapathy 2012, Gomez Maqueo Chew 2007]

References:
[Ganapathy 2012] Ganapathy, S.; Oostergetel, G.T.; Reus, M.; Tsukatani, Y.; Gomez Maqueo Chew, A.; Buda, F.; Bryant, D.A.; Holzwarth, A.R.; de Groot, H.J. Structural variability in wild-type and bchQ bchR mutant chlorosomes of the green sulfur bacterium Chlorobaculum tepidum (2012), Biochemistry, 51, 4488-4498.
[Gomez Maqueo Chew 2007] Gomez Maqueo Chew, A.; Frigaard, N.U.; Bryant, D.A. Bacteriochlorophyllide c C-8(2) and C-12(1) methyltransferases are essential for adaptation to low light in Chlorobaculum tepidum (2007), J. Bacteriol., 189, 6176-6184.